RHEA:13133: dolichol kinase

Enzyme classification: EC 2.7.1.108, dolichol kinase
Equation: a di-trans,poly-cis-dolichol + CTP = a di-trans,poly-cis-dolichyl phosphate + CDP + H(+)
Participants:
- a di-trans,poly-cis-dolichol: POLYMER:19495; formula C20H36O(C5H8)n-1, charge (0)(0)n-1; polymer of CHEBI:16091
- CTP [CTP(4−)]: CHEBI:37563; formula C9H12N3O14P3, charge -4; SMILES Nc1ccn([C@@H]2O[C@H](COP(=O)([O-])OP(=O)([O-])OP(=O)([O-])[O-])[C@@H](O)[C@H]2O)c(=O)n1
- a di-trans,poly-cis-dolichyl phosphate: POLYMER:19498; formula C20H35O4P(C5H8)n-1, charge (-2)(0)n-1; polymer of CHEBI:57683
- CDP [CDP(3−)]: CHEBI:58069; formula C9H12N3O11P2, charge -3; SMILES Nc1ccn([C@@H]2O[C@H](COP(=O)([O-])OP(=O)([O-])[O-])[C@@H](O)[C@H]2O)c(=O)n1
- H(+) [hydron]: CHEBI:15378; formula H, charge 1; SMILES [H+]
Status: approved, chemically balanced.
Gene Ontology function: GO:0004168 dolichol kinase activity
Cross-references: MetaCyc DOLICHOL-KINASE-RXN; KEGG R01018

Enzymes curated in Swiss-Prot (6 proteins, 6 organisms):
- Homo sapiens (Human): DOLK, Dolichol kinase (Q9UPQ8; physiological direction left-to-right; experimental; PMID:12213788, PMID:16923818, PMID:17273964, PMID:22242004)
- Arabidopsis thaliana (Mouse-ear cress): EVN, Dolichol kinase EVAN (F4J4C8)
- Bos taurus (Bovine): DOLK, Dolichol kinase (Q58CR4; physiological direction left-to-right; by similarity)
- Mus musculus (Mouse): Dolk, Dolichol kinase (Q8R2Y3; physiological direction left-to-right; by similarity)
- Saccharomyces cerevisiae (strain ATCC 204508 / S288c) (Baker's yeast): SEC59, Dolichol kinase (P20048; physiological direction left-to-right; curator inference; PMID:12213788, PMID:1323123, PMID:2657387)
- Schizosaccharomyces pombe (strain 972 / ATCC 24843) (Fission yeast): sec59, Dolichol kinase sec59 (Q9Y7T6; physiological direction left-to-right; by similarity)

Literature: PMID:19419701, PMID:18458076, PMID:457672, PMID:6257336
